Enzyme: ILK (integrin linked kinase)
Organism: Homo sapiens
Source: iPTMnet

Substrates (phosphorylation sites) (8):
- MYL12B (myosin light chain 12B): S20 (SIGNOR); T19 (SIGNOR); PMID 11278951
- PPP1R14C (protein phosphatase 1 regulatory inhibitor subunit 14C): T73 (SIGNOR); PMID 12804574
- NACA (nascent polypeptide associated complex subunit alpha): S1906 (SIGNOR); S43 (SIGNOR); PMID 15299025
- AKT1 (AKT serine/threonine kinase 1): S473 (HPRD); S473 (neXtProt); S473 (RLIMS-P); S473 (SIGNOR); PMID 9736715, 11313365, 23840605
- PPP1R14A (protein phosphatase 1 regulatory inhibitor subunit 14A): T38 (SIGNOR); PMID 12144526
- CFL1 (cofilin 1): S3 (SIGNOR); PMID 18252715
- ILK (integrin linked kinase): S343 (HPRD); S343 (SIGNOR); PMID 11313365
- PPP1R12A (protein phosphatase 1 regulatory subunit 12A): T696 (HPRD); T696 (SIGNOR); T710 (SIGNOR); PMID 10601309, 11931630, 12220642, 12600888, 18077418, 18212344, 18669648, 18767875, 12030846
